Class: transporter

Members:
- SMIT: SLC5A3 (solute carrier family 5 member 3)
- SGLT6: SLC5A11 (solute carrier family 5 member 11)

Target family: Sodium myo-inositol cotransporter transporters